Phorbol Esters
organism not stated, Comparative Toxicogenomics Database, MeSH D010703

Phorbol Esters results in increased expression of:
- SOD2 (PMID 15330761)
